Pathway figure: Regulation mechanisms of Cav-1 on oxidative stress
Paper: Caveolin-1: An Oxidative Stress-Related Target for Cancer Prevention. Shengqi Wang, et al. Oxid Med Cell Longev. 2017;2017:7454031. PMC5436035, F5

Caption: Regulation mechanisms of Cav-1 on oxidative stress. eNOS is maintained in an inactive state in caveolae by its interaction with Cav-1-scaffolding domain. Upon stimulation, eNOS is released and phosphorylated and could catalyze the NO synthesis reaction. NO overproduction could result in the inhibition of mitochondrion by attenuating the terminal phase of the electron transport chain complex, leading to electron leakage, superoxide formation, and mitochondrial dysfunction. Furthermore, Cav-1 could inhibit the transcription of MnSOD and thus reduce the release of excess mitochondria-derived H2O2 (mtH2O2). Moreover, glycolysis process could lead to the overproduction of reactive species, while 2-deoxy-D-glucose, a glycolysis inhibitor, could prevent reactive species burst. Phosphofructokinase 1 (PFK1) is the rate-limiting enzyme of the glycolysis process. Cav-1 could inactivate the PI3K/AKT/PFK1 pathway and therefore block the glycolysis process. Finally, Cav-1 could prevent the overproduction of reactive species by inactivating the Ras pathway.
